Target: HELZ
Organism: Homo sapiens
Identifier: P42694
Protein name: ATP-dependent RNA helicase with zinc finger domain

Regulation collected from pathway and interaction resources:
- AR (Androgen receptor) regulates transcription of HELZ [HTRIdb; PMID 20610535]
- FOXP3 (Forkhead box protein P3) regulates transcription of HELZ [HTRIdb; PMID 20554955]
- Binding partners, no direction known: GRB2 [Lit-BM-17, SPIKE; PMID 20936779, 21988832]; RACK1 [HINT, IntAct; PMID 33961781, 35271311]; SMYD3 [HPRD, Lit-BM-17; PMID 15235609]

Intercellular roles and location: intracellular